Type: small molecule
Organism: Homo sapiens

Curated causal relations that act on it:
1. SLC36A1 (Proton-coupled amino acid transporter 1) up-regulates the quantity of [this small molecule] by relocalization.
  Evidence (PMID 12748860; Homo sapiens): Both PAT1 and PAT2 mediate 1:1 symport of protons and small neutral amino acids such as glycine, [this small molecule], and proline. The first member of the SLC36 family, present in both intracellular and plasma membranes, was identified independently as a lysosomal amino acid transporter (LYAAT1) responsible for the export of lysosomal proteolysis products into the cytosol and as a proton/amino acid transporter (PAT1) responsible for the absorption of amino acids in the gut.
2. SLC36A2 (Proton-coupled amino acid transporter 2) up-regulates the quantity of [this small molecule] by relocalization.
  Evidence (PMID 12748860; Homo sapiens): Both PAT1 and PAT2 mediate 1:1 symport of protons and small neutral amino acids such as glycine, [this small molecule], and proline. The first member of the SLC36 family, present in both intracellular and plasma membranes, was identified independently as a lysosomal amino acid transporter (LYAAT1) responsible for the export of lysosomal proteolysis products into the cytosol and as a proton/amino acid transporter (PAT1) responsible for the absorption of amino acids in the gut.
3. AARS1 ([this small molecule]--tRNA ligase, cytoplasmic) down-regulates the quantity of [this small molecule] by chemical modification.
  Evidence (PMID 32314272; Homo sapiens): Alanyl-tRNA synthetase 1 (AARS1) gene encodes a ubiquitously expressed class II enzyme that catalyzes the attachment of [this small molecule] to the cognate tRNA. AARS1 mutations are frequently responsible for autosomal dominant Charcot-Marie-Tooth disease type 2N (CMT2N).

Regulated entity: alanine
Identifier: CHEBI:16449